Curated chemical-gene interactions, Comparative Toxicogenomics Database
Organism: Homo sapiens

The compound results in decreased expression of protein:
- CCND1, CTNNB1 (PMID 32005247)
- NAMPT (PMID 28501332)

The compound results in decreased activity of protein:
- NAMPT (PMID 20133848)
- NAPRT (PMID 14612543)

The compound results in increased expression of protein:
- AXIN1 (PMID 32005247)

The compound results in decreased expression of mRNA:
- NAMPT (PMID 28501332)

Interactions in context:
- AXIN1 protein affects the reaction [the compound results in decreased expression of CTNNB1 protein] (PMID 32005247)
- Nicotinamide Mononucleotide inhibits the reaction [the compound results in increased expression of AXIN1 protein] (PMID 32005247)
- Nicotinamide Mononucleotide inhibits the reaction [the compound results in decreased expression of CCND1 protein] (PMID 32005247)
- Nicotinamide Mononucleotide inhibits the reaction [the compound results in decreased expression of CTNNB1 protein] (PMID 32005247)
- Arsenic Trioxide promotes the reaction [the compound results in decreased expression of NAMPT mRNA] (PMID 28501332)
- [the compound binds to and results in decreased activity of NAMPT protein] which results in increased abundance of Reactive Oxygen Species (PMID 20133848)
- the compound promotes the reaction [Arsenic Trioxide results in decreased expression of NAMPT mRNA] (PMID 28501332)

Effects on cell and tissue processes:
- [the compound co-treated with trichostatin A] results in increased alpha-tubulin acetylation, in HEK293 Cells (PMID 24814981)
- the compound inhibits the reaction [SIRT2 protein inhibits the reaction [trichostatin A results in increased alpha-tubulin acetylation]], in HEK293 Cells (PMID 24814981)
- the compound results in increased alpha-tubulin acetylation, in HEK293 Cells (PMID 24814981)
- NAD inhibits the reaction [the compound results in increased alpha-tubulin acetylation], in HEK293 Cells (PMID 24814981)
- Niacinamide inhibits the reaction [the compound results in increased alpha-tubulin acetylation], in HEK293 Cells (PMID 24814981)
- Niacin inhibits the reaction [the compound results in increased alpha-tubulin acetylation], in HEK293 Cells (PMID 24814981)
- nicotinamide-beta-riboside inhibits the reaction [the compound results in increased alpha-tubulin acetylation], in HEK293 Cells (PMID 24814981)
- N-(oxo-5,6-dihydrophenanthridin-2-yl)-N,N-dimethylacetamide hydrochloride inhibits the reaction [the compound results in increased alpha-tubulin acetylation], in HEK293 Cells (PMID 24814981)
- the compound results in increased apoptotic process, in Colon, Cell Line, Tumor (PMID 32005247)
- Nicotinamide Mononucleotide inhibits the reaction [the compound results in increased apoptotic process], in Colon, Cell Line, Tumor (PMID 32005247)
- the compound promotes the reaction [Methotrexate results in decreased cell growth], in A549 Cells (PMID 27166432)
- [the compound results in increased susceptibility to Methotrexate] which results in decreased cell growth, in A549 Cells (PMID 27166432)
- the compound results in decreased cell population proliferation, in Colon, Cell Line, Tumor (PMID 32005247)
- Nicotinamide Mononucleotide inhibits the reaction [the compound results in decreased cell population proliferation], in Colon, Cell Line, Tumor (PMID 32005247)
- AXIN1 protein affects the reaction [the compound results in decreased cellular metabolic process], in Colon, Cell Line, Tumor (PMID 32005247)
- the compound results in decreased cellular metabolic process, in Colon, Cell Line, Tumor (PMID 32005247)
- the compound results in decreased cellular metabolic process, in HCT116 Cells (PMID 32005247)
- Nicotinamide Mononucleotide inhibits the reaction [the compound results in decreased cellular metabolic process], in Colon, Cell Line, Tumor (PMID 32005247)
- the compound results in decreased megakaryocyte development, in Megakaryocytes (PMID 25894564)
- Arsenic Trioxide promotes the reaction [the compound results in decreased NAD biosynthesis via nicotinamide riboside salvage pathway], in Mouth, Cell Line, Tumor (PMID 28501332)
- Arsenic Trioxide promotes the reaction [[the compound results in decreased NAD biosynthesis via nicotinamide riboside salvage pathway] which results in decreased abundance of NAD], in Mouth, Cell Line, Tumor (PMID 28501332)
- the compound results in decreased NAD biosynthesis via nicotinamide riboside salvage pathway, in Mouth, Cell Line, Tumor (PMID 28501332)
- [the compound results in decreased NAD biosynthesis via nicotinamide riboside salvage pathway] which results in decreased abundance of NAD, in Mouth, Cell Line, Tumor (PMID 28501332)
- the compound promotes the reaction [Arsenic Trioxide results in decreased NAD biosynthetic process], in Mouth, Cell Line, Tumor (PMID 28501332)
- the compound promotes the reaction [[Arsenic Trioxide results in decreased NAD biosynthetic process] which results in decreased abundance of NAD], in Mouth, Cell Line, Tumor (PMID 28501332)
- the compound affects NAD metabolic process, in Colon, Cell Line, Tumor (PMID 32005247)
- [the compound affects NAD metabolic process] which results in decreased abundance of NAD, in Colon, Cell Line, Tumor (PMID 32005247)
- Nicotinamide Mononucleotide inhibits the reaction [[the compound affects NAD metabolic process] which results in decreased abundance of NAD], in Colon, Cell Line, Tumor (PMID 32005247)
- the compound results in increased negative regulation of cell growth, in Megakaryocytes (PMID 25894564)
- the compound results in increased negative regulation of cell population proliferation, in Megakaryocytes (PMID 25894564)
- the compound results in increased positive regulation of apoptotic process, in Mouth, Cell Line, Tumor (PMID 28501332)

Compound: N-(4-(1-benzoylpiperidin-4-yl)butyl)-3-(pyridin-3-yl)acrylamide (MeSH C480543)
